H3f3a: innate immunity interactions
Curated in InnateDB. Organism: Mus musculus.

Ifng interacts with H3f3a (physical association; Ifng dna). chromatin immunoprecipitation assays, T-helper 2 cell, PMID 15589174
Il13 interacts with H3f3a (physical association; Il13 dna). chromatin immunoprecipitation assays, T-helper 2 cell, PMID 15589174
Il4 interacts with H3f3a (physical association; Il4 dna). chromatin immunoprecipitation assays, T-helper 2 cell, PMID 15589174
Il5 interacts with H3f3a (physical association; Il5 dna). chromatin immunoprecipitation assays, T-helper 2 cell, PMID 15589174
Rad50 interacts with H3f3a (physical association; Rad50 dna). chromatin immunoprecipitation assays, T-helper 2 cell, PMID 15589174